 glucose-1-phosphate adenylyltransferase (Glucose-1-phosphate adenylyltransferase, glgC, UniProt P0A6V1)

Organism: Escherichia coli K-12
Cofactors: Magnesium, Fructose 1,6-bisphosphate
EC: 2.7.7.27
Copies in the complex: 4

Function:
Catalyzes the synthesis of ADP-glucose, a sugar donor used in elongation reactions on alpha-glucans.

Reactions catalysed:
α-D-glucose-1-phosphate + Adenosine triphosphate => ADP-glucose + Pyrophosphate
α-D-glucose-1-phosphate + Adenosine triphosphate + Hydrogen Ion => ADP-glucose + Pyrophosphate